MEN1: innate immunity interactions
Curated in InnateDB. Organism: Homo sapiens.

EED physically associates with MEN1 (physical association). anti bait coimmunoprecipitation, epithelial cell, prostate gland, PMID 24457600